Vitamin B5 (pantothenate) biosynthesis in Acetobacter pomorum
Subsystem of Ankrah2021 - Genome scale metabolic model of Drosophila gut microbe Acetobacter pomorum (BioModels MODEL2002040003), a genome-scale metabolic model of Acetobacter pomorum. It holds 5 reactions and 5 genes.

reaction | equation | compartment | EC | gene rule | PMID
3-methyl-2-oxobutanoate hydroxymethyltransferase | 3-Methyl-2-oxobutanoate + H2O + 5,10-Methylenetetrahydrofolate -> 2-Dehydropantoate + 5,6,7,8-Tetrahydrofolate | cytoplasm | 2.1.2.11 | ApDm4_2065 | -
2-dehydropantoate 2-reductase | 2-Dehydropantoate + H+ + NADPH -> NADP+ + (R)-Pantoate | cytoplasm | 1.1.1.169 | ApDm4_0539 or ApDm4_1090 | -
Pantothenate synthase | beta-Alanine + ATP + (R)-Pantoate -> AMP + H+ + (R)-Pantothenate + Diphosphate | cytoplasm | 6.3.2.1 | ApDm4_1061 | -
Pantothenate kinase | ATP + (R)-Pantothenate -> D-4-Phosphopantothenate + ADP + H+ | cytoplasm | 2.7.1.33 | ApDm4_1655 | -
Aspartate 1-decarboxylase | L-Aspartate + H+ -> beta-Alanine + CO2 | cytoplasm | 4.1.1.11, 4.1.1.15 | - | -